Candidate Homo sapiens genes, from OCR of the figure and alias matching: FAS, TAF15, ERH, DYRK1A, AKAP17A, HNRNPA1

Caption: Regulatory network of the (de)phosphorylation of SR proteins. This diagram illustrates how serine/arginine-rich (SR) proteins are regulated by phosphorylation and dephosphorylation by kinases, phosphatases, cellular signals, and other factors. SR proteins are depicted in pink. Kinases and phosphatases are shown in yellow and blue green, respectively. Proteins that positively regulate SR protein function or phosphorylation are indicated in red, while those with negative regulatory effects are shown in light green. Arrow lines represent a positive relation. Stop lines represent a negative relation. In the cytoplasm, SR protein kinase (SRPK) phosphorylates serine (Ser) and arginine (Arg) residues of SR proteins, facilitating their nuclear import via transportin-SR (TRN-SR). Long isoform of PIM1 (PIM1L) and proteins containing arginine-glycine or arginine-glycine-glycine (RG/RGG) motifs, including scaffold attachment factors B1/2 (SAFB 1/2), TATA-box binding protein-associated factor 15 (TAF15) and the viral protein ICP27, negatively regulate SRPK activity. The splicing factor-associated protein p32 binds unmodified SR protein and partially inhibits SRPK1-mediated phosphorylation. Enhancer of rudimentary homolog (ERH) binds SAFB1/2, abolishing their inhibition of SRPK1 activity. Inside the nucleus, primarily within nuclear speckles, phosphorylation of SR proteins is further modulated by CDC-like kinases (CLKs) at both Ser-Arg and Ser- proline (Pro) residues. Dual-specificity tyrosine-phosphorylation regulated kinase 1A (DYRK1A), pre-mRNA processing factors kinase 4B (PRPF4B), Aurora kinase A (Aurora A), and topoisomerase I (Topo I) also contribute to SR protein phosphorylation in the nucleus. CLK-SRPK interaction further enhances Ser-Pro phosphorylation of SR proteins, promoting their release from nuclear speckles and spliceosome assembly. The phosphorylation status of SR proteins is counterbalanced by protein phosphatases 1 and 2A (PP1 and PP2A), whose activities are regulated by nuclear inhibitor of PP1 (NIPP) and the viral protein E4–ORF4. The Fas cell-surface death receptor (also known as APO-1) triggers endogenous ceramide production, which activates PP1 and results in SR protein dephosphorylation, whereas the synthetic analog C6 pyridinium ceramide (PyrCer) inhibits PP1, blocking dephosphorylation of SR proteins. AKT directly phosphorylates SR proteins upon PI3K pathway activation by insulin/serum. It also indirectly enhances SR protein phosphorylation by activating SRPK and CLK, while SRPK overexpression in turn promotes AKT signaling, establishing a feedback loop. MAPK-interacting kinase (MNK) indirectly modulate SRPK activity by negatively regulating mTORC2–AKT signaling. Protein kinase A (PKA), activated by cAMP and anchored by A-kinase anchoring protein (AKAP) 17A, colocalizes with SR proteins in nuclear speckles. It also directly interacts with SR protein and modulates its phosphorylation. Stress-activated pathways involving MAP kinase kinases 3 and 6 (MKK3/6) and p38 mitogen-activated protein kinase (p38 MAPK) regulates hnRNP A1, a functional antagonist of SR protein, altering the nuclear hnRNP A1/SRSF1 ratio and affecting alternative splicing, while SR protein modulates the MNK/p38 MAPK axis. This figure was created with BioRender. com, accessed on RZ296RZ7G8, 1 January 2026
Paper: Decoding SR protein regulation: kinases, phosphatases, and therapeutic targeting strategies. Nasi Liu, et al. Cell Oncol (Dordr). 2026 Feb;49(1). PMC12872631, F2
Pathway figure: Regulatory network of the (de)phosphorylation of SR proteins
